Regulon: SCO3926 regulon
Species: Streptomyces coelicolor A3(2)
Database: Abasy Atlas

Activated targets (1):
- SCO0204: weak evidence

Repressed targets (7):
- SCO3323, RNA polymerase sigma factor: weak evidence
- SCO2090: weak evidence
- SCO2077: weak evidence
- tatA (SCO1633): weak evidence
- SCO3887: weak evidence
- SCO2792, AraC family transcription regulator: weak evidence
- ftsZ (SCO2082): weak evidence
